Regulator: PHKG1
Type: protein
Organism: Homo sapiens
Identifier: Q16816
Protein name: Phosphorylase b kinase gamma catalytic chain, skeletal muscle/heart isoform

Targets:
1. PHKG1 up-regulates the activity of PYG (protein family) by phosphorylation. PMID 22225877
2. PHKG1 up-regulates the activity of PYGL by phosphorylation at Ser15. PMID 22225877
3. PHKG1 up-regulates the activity of PYGM by phosphorylation at Ser15. PMID 22225877
4. PHKG1 down-regulates the activity of MAPT by phosphorylation at Ser579, Ser554, Ser669, Ser602, Ser622. PMID 8999860
5. PHKG1 acts, with unknown effect, on PHKG1 by phosphorylation at Ser82, Ser31. PMID 7935360